iSFxv_1172: Threonine and Lysine Metabolism
Organism: Shigella flexneri 2002017
18 reactions and 18 genes.

1. Aspartate kinase (ASPK), EC 2.7.2.4
   L-Aspartate + ATP <-> 4-Phospho-L-aspartate + ADP  (cytosol)
   Genes: thrA or metL or lysC

2. Aspartate-semialdehyde dehydrogenase (ASAD), EC 1.2.1.11
   L-Aspartate 4-semialdehyde + NADP+ + Phosphate <-> 4-Phospho-L-aspartate + H+ + NADPH  (cytosol)
   Genes: asd

3. L-allo-threonine dehydrogenase (ATHRDHr), EC 1.1.1.381
   L-Allo-threonine + NADP+ <-> L-2-Amino-3-oxobutanoate + H+ + NADPH  (cytosol)
   Genes: ydfG

4. L-2-amino-3-oxobutanoate decarboxylation (spontaneous) (AOBUTDs), EC 1.1.1.381
   L-2-Amino-3-oxobutanoate + H+ -> Aminoacetone + CO2  (cytosol)
   Genes: none (spontaneous)

5. Homoserine dehydrogenase (NADPH) (HSDy), EC 1.1.1.3
   L-Homoserine + NADP+ <-> L-Aspartate 4-semialdehyde + H+ + NADPH  (cytosol)
   Genes: metL or thrA

6. Dihydrodipicolinate synthase (DHDPS)
   L-Aspartate 4-semialdehyde + Pyruvate -> 2,3-Dihydrodipicolinate + 2 H2O + H+  (cytosol)
   Genes: dapA

7. Dihydrodipicolinate reductase (NADPH) (DHDPRy), EC 1.3.1.26
   2,3-Dihydrodipicolinate + H+ + NADPH -> NADP+ + 2,3,4,5-Tetrahydrodipicolinate  (cytosol)
   Genes: dapB

8. Tetrahydrodipicolinate succinylase (THDPS), EC 2.3.1.117
   H2O + Succinyl-CoA + 2,3,4,5-Tetrahydrodipicolinate -> CoA + N-Succinyl-2-L-amino-6-oxoheptanedioate  (cytosol)
   Genes: dapD

9. Succinyldiaminopimelate transaminase (SDPTA), EC 2.6.1.17
   2-Oxoglutarate + N-Succinyl-LL-2,6-diaminoheptanedioate <-> L-Glutamate + N-Succinyl-2-L-amino-6-oxoheptanedioate  (cytosol)
   Genes: argD

10. Homoserine kinase (HSK), EC 2.7.1.39
   ATP + L-Homoserine -> ADP + H+ + O-Phospho-L-homoserine  (cytosol)
   Genes: thrB

11. Threonine synthase (THRS), EC 4.2.3.1
   H2O + O-Phospho-L-homoserine -> Phosphate + L-Threonine  (cytosol)
   Genes: thrC

12. Threonine aldolase (THRA), EC 4.1.2.5, 4.1.2.48
   L-Threonine -> Acetaldehyde + Glycine  (cytosol)
   Genes: glyA or ltaE

13. Phospho-L-threonine phosphatase (periplasmic) (PTHRpp), EC 3.1.3
   H2O + L-Threonine O-3-phosphate -> Phosphate + L-Threonine  (periplasm)
   Genes: aphA

14. Succinyl-diaminopimelate desuccinylase (SDPDS), EC 3.5.1.18
   H2O + N-Succinyl-LL-2,6-diaminoheptanedioate -> LL-2,6-Diaminoheptanedioate + Succinate  (cytosol)
   Genes: dapE

15. Diaminopimelate epimerase (DAPE), EC 5.1.1.7
   LL-2,6-Diaminoheptanedioate <-> Meso-2,6-Diaminoheptanedioate  (cytosol)
   Genes: dapF

16. Diaminopimelate decarboxylase (DAPDC), EC 4.1.1.20
   Meso-2,6-Diaminoheptanedioate + H+ -> CO2 + L-Lysine  (cytosol)
   Genes: lysA

17. Lysine decarboxylase (LYSDC), EC 4.1.1.18
   H+ + L-Lysine -> 1,5-Diaminopentane + CO2  (cytosol)
   Genes: ldcC

18. L-allo-Threonine Aldolase (THRA2)
   L-Allo-threonine -> Acetaldehyde + Glycine  (cytosol)
   Genes: glyA or ltaE

Genes: asd, thrA, metL, lysC, ydfG, lysA, dapF, dapB, dapA, thrB, ldcC, aphA, dapE, argD, glyA, ltaE, thrC, dapD